Oxidized Cypridina luciferin
KEGG compound C03887

Properties:
  Formula: C21H27N7O
  Exact mass: 393.2277
  Mol weight: 393.49

Reactions:
  Cypridina luciferin + Oxygen <=> Oxidized Cypridina luciferin + hn + CO2 (R04063, EC 1.13.12.6)

Cross-references:
  PubChem: 6620
  ChEBI: 17216
  NIKKAJI: J2.744.438E
